Pathway figure: Beclin 1-Independent Pathway of Damage-Induced Mitophagy and Autophagic Stress: Implications for Neurodegeneration and Cell Death
Paper: Beclin 1-Independent Pathway of Damage-Induced Mitophagy and Autophagic Stress: Implications for Neurodegeneration and Cell Death. Charleen T. Chu, et al. Autophagy. ;3(6):663-666. PMC2779565, F1

Caption: The most studied pathways of autophagy regulation, including mTOR-mediated suppression of autophagy, which is reversed by amino acid deprivation, rapamycin, or AMP-kinase (1), and the Beclin 1-class III PI3K pathways (2) are shown. In addition, there is cell type-dependent stimulation of autophagy by ERK and JNK signaling (3), although kinase targets remain unidentified. Alternative mechanisms for generating PI(3)P exist in mammalian cells, including wortmannin-resistant class II PI3Ks and phosphoinositide phosphatases (4, see text). Recent studies also suggest a role for ROS acting downstream of Beclin 1 to reduce cleavage of LC3 from preautophagosomal membranes (5). The signals involved in generating mitochondrial ROS during starvation remain undefined, but ROS are involved in mitochondrial activation of ERK. It is unknown if ERK acts directly to phosphorylate mitochondrial targets or if its effects on autophagy reflect other cytoplasmic sites of action.
